tricaprin
Mus musculus, Comparative Toxicogenomics Database, MeSH C010800

Effects on cell and tissue processes:
- [Fluorescein-5-isothiocyanate co-treated with tricaprin] results in increased dendritic cell migration, in Lymph Nodes (PMID 36870414)
